Pathway figure: Unigenes predicted to be involved in the glycolysis pathway
Paper: De novo sequencing, assembly, and analysis of the Taxodium ‘Zhongshansa’ roots and shoots transcriptome in response to short-term waterlogging. Baiyan Qi, et al. BMC Plant Biol. 2014;14:201-201. PMC4222663, F6

Caption: Unigenes predicted to be involved in the glycolysis pathway. Red indicates significantly increased expression in CT compared with CK; green indicates significantly decreased expression; yellow indicates proteins encoded by both up-and down-regulated genes.
